Ubiquinone biosynthesis in Maricaulis maris (strain MCS10) (Caulobacter maris)

Class: Cofactor biosynthesis

Member: Ubiquinone biosynthesis O-methyltransferase, gene ubiG (Mmar10_2260), UniProt Q0AME1, EC 2.1.1.222, 2.1.1.64
  a 3-demethylubiquinol + S-adenosyl-L-methionine = a ubiquinol + S-adenosyl-L-homocysteine + H(+) [RHEA:44380]
  a 3-(all-trans-polyprenyl)benzene-1,2-diol + S-adenosyl-L-methionine = a 2-methoxy-6-(all-trans-polyprenyl)phenol + S-adenosyl-L-homocysteine + H(+) [RHEA:31411]
  Function: O-methyltransferase that catalyzes the 2 O-methylation steps in the ubiquinone biosynthetic pathway.
  Evidence for the pathway: by sequence model
